Pathway figure: T-Cell Activation Pathways Generated by HIV-Modulated Proteins
Paper: Proteomic characterization of HIV-modulated membrane receptors, kinases and signaling proteins involved in novel angiogenic pathways. Suraiya Rasheed, et al. J Transl Med. 2009;7:75-75. PMC2754444, F5
Candidate Homo sapiens genes, from OCR of the figure and alias matching: CD3D, NR0B2, CBL, ZAP70, IL2, CRKL, GRB2, WAS, SHC1, SRC

Caption: T-Cell Activation Pathways Generated by HIV-Modulated Proteins. Graphic representation of major proteins and kinases involved in T-cell activation; the pathways were constructed by the direct Interaction Function Bioinformatics Programs of Stratagene Pathway Architect 2.0.1. All proteins were uploaded and function-specific pathways were generated automatically; blue outlines around red ovals (ZAP 70, CRKL, and TNR9), indicate the activated proteins. Note numerous cell surface proteins including PI3K involved in T-cell activation pathways. Lines between red ovals denote major interactions; green circles represent small molecule interactions. Full names of all protein abbreviations and accession numbers are listed in Table 1.
